EC 3.1.1.8: cholinesterase (BRENDA) (part 4 of 26)
Reaction: an acylcholine + H2O = choline + a carboxylate

Substrates and products (continued):
- 2-trimethylsilyl-ethyl-N-n-butylcarbamate + H2O -> ?; Equus caballus [Chiou 2007]
- 3',5'-dichloro-2'-methylindophenylacetate + H2O -> 3',5'-dichloro-2'-methylindophenol + acetate (weak substrate); Equus sp. [Rozengart 2002]
- 3',5'-dichlorophenolindophenylacetate + H2O -> 3',5'-dichlorophenolindophenol + acetate; Equus sp. [Rozengart 2002]
- 3,3-dimethylbutyl-N-n-butylcarbamate + H2O -> ?; Equus caballus [Chiou 2007]
- 3-(acetamido) N,N,N-trimethylanilinium + H2O -> 3-amino-N,N,N-trimethylanilinium + acetate (a positively charged amide, hydrolysis by the wild-type enzyme and the mutant D70G shows a long transient phase preceeding the steady state, hysteretic burst induction phase, overview); Homo sapiens [Masson 2007]
- 3-(acetamido)N,N,N-trimethylanilinium + H2O -> ?; Homo sapiens [Masson 2012]
- 3-nitroacetanilide + H2O -> 3-nitroaniline + acetate (a neutral amide); Homo sapiens [Masson 2007]
- 6-monoacetylmorphine + H2O -> morphine + acetate; Homo sapiens [Kim 2018]
- 7-ethyl-10-[4-(1-piperidine)-1-piperidino]carbonyloxycamtothecin + H2O -> 7-ethyl-10-hydroxycamptothecin + ? (anticancer drug irinotecan CPT-11); Equus caballus [Wierdl 2000]
- acetoacetylcholine + H2O -> acetoacetate + choline; Equus caballus [Brown 1981]
- acetyl choline + H2O -> acetate + choline (enzyme also acts on acetyl choline to a lesser extent); Rattus norvegicus [Dave 2000]
- acetyl-beta-methylcholine + H2O -> acetate + beta-methylcholine (acetyl-beta-methylcholine chloride); Gallus gallus [Saeed 1980]
- acetyl-beta-methylcholine + H2O -> acetate + beta-methylcholine (poor substrate); Rattus norvegicus, Gallus gallus [Wheeler 1972, Saeed 1980]
- acetyl-beta-methylcholine + H2O -> methylcholine + acetate; Equus caballus [Zhukovskii 2003]
- acetyl-beta-methylcholine -> beta-methylcholine + acetate; Pseudomonas aeruginosa, Pseudomonas aeruginosa Kitasato / ATCC 25102 [Garber 1980]
- acetyl-beta-methylthiocholine + H2O -> acetate + beta-methylthiocholine; Sus scrofa [Chemnitius 1992]
- acetyl-beta-methylthiocholine + H2O -> beta-methylthiocholine + acetate (60.7-81.4% activity compared to acetylthiocholine); Palaemon serratus [Frasco 2010]
- acetyl-beta-methylthiocholine + H2O -> beta-methylthiocholine + acetate (75% activity compared to acetylthiocholine); Lumbriculus variegatus [Chuiko 2011]
- acetylcholine + H2O -> acetate + choline; Vigna radiata var. radiata, Homo sapiens, Pseudomonas aeruginosa, Equus caballus, Pseudomonas aeruginosa Kitasato / ATCC 25102 [Riov 1973, Brown 1981, Garber 1980]
- acetylcholine + H2O -> acetate + choline (acetylcholine chloride); Gallus gallus [Saeed 1980]
- acetylcholine + H2O -> acetate + choline (acetylcholine iodide); Equus caballus, Trichinella spiralis [Kovacs 1982, DeVos 1992]
- acetylcholine + H2O -> choline + acetate; Homo sapiens [Giacobini 2003, Gao 2005, Xue 2011]
- acetylcholine iodide + H2O -> choline iodide + acetate; Trichinella spiralis [DeVos 1992]
- acetylthiocholine + H2O -> ? (detection with 5,5-dithiobis(2-nitrobenzoic acid)); Homo sapiens [Ahmed 2008]
- acetylthiocholine + H2O -> acetate + thiocholine; Homo sapiens, Equus caballus, Rattus norvegicus, Vigna radiata var. radiata, Oryctolagus cuniculus, Sus scrofa, Branchiostoma floridae, Oncorhynchus kisutch, Oncorhynchus keta, Salmo salar, Berryteuthis magister, Oncorhynchus gorbuscha, Oncorhynchus nerka, Pseudomonas aeruginosa, Pseudomonas aeruginosa Kitasato / ATCC 25102, Oreochromis niloticus [Reiner 1995, Main 1972, Wheeler 1972, Riov 1973, Rush 1980, Chemnitius 1992, McClellan 1998, Tormos 2005, Kovalev 2004, Garber 1980, Rodriguez-Fuentes 2004, Mehrani 2004, Stojan 2013, Wamser 2013]
- acetylthiocholine + H2O -> acetate + thiocholine (ATC); Trichinella spiralis [DeVos 1992]
- acetylthiocholine + H2O -> acetate + thiocholine (acetylthiocholine iodide); Gallus gallus, Equus caballus, Mus musculus [Saeed 1980, Kovacs 1982, Medina 1993]
- acetylthiocholine + H2O -> acetate + thiocholine (detection using 5,5'-dithiobis(2-nitrobenzoic acid)); Homo sapiens, Parophrys vetulus, Pleuronichthys verticalis [Grigoryan 2008b, Rodriguez-Fuentes 2008]
- acetylthiocholine + H2O -> acetate + thiocholine (maximal activity at 0.15 mM, inhibition at higher concentrations); Solanum melongena [Fluck 1975]
- acetylthiocholine + H2O -> thiocholine + acetate; Rattus norvegicus, Homo sapiens, Pseudomonas aeruginosa, Potamopyrgus antipodarum, Valvata piscinalis, Eisenia andrei, Eisenia fetida, Mus musculus, Equus caballus, Sus scrofa [Boeck 2002, Platteborze 2000, Domenech 1991, Gagnaire 2008, Caselli 2006a, Aamodt 2007, Takahashi 2010, Huang 2010, Chen 2011, Yang 2010, Wong 2010, Saxena 2018]
- acetylthiocholine + H2O -> thiocholine + acetate (100% activity); Lumbriculus variegatus [Chuiko 2011]
- acetylthiocholine + H2O -> thiocholine + acetate (100fold lower binding activity compared to butyrylthiocholine); Homo sapiens [Yang 2017]
- acetylthiocholine + H2O -> thiocholine + acetate (enzyme BChE may hydrolyze in some extent the substrate acetylthiocholine, ASCh); Sparus aurata [Albendin 2017]
- acetylthiocholine + H2O -> thiocholine + acetate (increasing activity with substrates in the following order: acetylthiocholine, propionylthiocholine, butyrylthiocholine); Rattus norvegicus [Yildiz 2004]
- acetylthiocholine + H2O -> thiocholine + acetate (lower activity); Bos taurus [Dafferner 2017]
- acetylthiocholine + H2O -> thiocholine + acetate (preferred substrate); Biomphalaria glabrata [Kristoff 2006]
- acetylthiocholine + H2O -> thiocholine + acetate (preferred substrate, 100% activity); Palaemon serratus [Frasco 2010]
- acetylthiocholine + H2O -> thiocholine + acetate (some step (or steps) other than chemical formation of the tetrahedral intermediate are partially rate determining); Equus caballus [Fogle 2016]
- acetylthiocholine iodide + H2O -> ?; Biomphalaria glabrata, Lumbriculus variegatus [Kristoff 2010]
- acetylthiocholine iodide + H2O -> acetate + thiocholine iodide; Homo sapiens, Oncorhynchus kisutch, Oncorhynchus keta, Salmo salar, Berryteuthis magister, Oncorhynchus gorbuscha, Oncorhynchus nerka [Dave 2000, Kovalev 2004]
- acetylthiocholine iodide + H2O -> thiocholine + acetate; Eisenia andrei [Caselli 2006b]
- acetylthiocholine iodide + H2O -> thiocholine iodide + acetate; Equus caballus [Golicnik 2002]
- adipyldicholine + H2O -> adipic acid + choline (lower activity, monitoring the dicholine substrates, the monocholine intermediates, the dicarboxylic acid and choline products by mass spectrometry,); Homo sapiens [Grigoryan 2008a]
- BChE-FP + H2O -> ? (structure-based design and application of a fluorogenic molecular probe, BChE-FP, specific to butyrylcholinesterase (BChE). This compound is rationally designed by mimicking the native substrate and optimized stepwise by manipulating the steric feature and the reactivity of the designed probe targeting the structural difference of the active pockets of BChE and acetylcholinesterase (AChE). The refined probe, BChE-FP, exhibits high specificity toward BChE compared to AChE, producing about 275fold greater fluorescence enhancement upon the catalysis by BChE, molecular docking simulation, overview. The proximity of Ser198 to the carbonyl group of BChE-FP is about 4.3 A in the BChE active site, whereas the proximity of Ser203 to the carbonyl group of BChE-FP is about 7.4 A in the AChE active site. The binding affinity of BChE-FP with BChE is B100fold greater than that of acetylthiocholine, while the catalytic constant for BChE-FP is 190fold lower than that of acetylthiocholine); Homo sapiens [Yang 2017]
- benzoylcholine + H2O -> benzoate + choline; Pseudomonas aeruginosa, Homo sapiens, Rattus norvegicus, Equus caballus [Nagasawa 1976, Brown 1981]
- benzoylcholine + H2O -> benzoate + choline (atypical and usual enzyme); Homo sapiens [Lockridge 1978]
- benzoylcholine + H2O -> benzoate + choline (benzoylcholine chloride); Homo sapiens, Gallus gallus [Lockridge 1978, Saeed 1980]
- benzoylcholine + H2O -> benzoate + choline (most specific substrate); Rattus norvegicus [Wheeler 1972]
- benzoylcholine + H2O -> benzoate + choline (poor substrate); Pseudomonas aeruginosa [Brown 1981]
- benzoylcholine + H2O -> choline + benzoate; Rattus norvegicus, Equus sp., Homo sapiens, Equus caballus [Boeck 2002, Koetzner 2002, Masson 2004a, Altamirano 2000, Yildiz 2004, Hrabovska 2006, Huang 2010, Chen 2011]
- benzoylcholine + H2O -> choline + benzoate (rate-limiting step for hydrolysis is deacylation, k3); Homo sapiens [Masson 2004b]
- benzoylthiocholine + H2O -> ?; Homo sapiens [Masson 2012]
- benzoylthiocholine + H2O -> thiocholine + benzoate; Homo sapiens [Masson 2004a]
- benzoylthiocholine + H2O -> thiocholine + benzoate (rate-limiting step for hydrolysis is acylation, k2); Homo sapiens [Masson 2004b]
- beta-hydroxybutyrylcholine + H2O -> 3-hydroxybutanoate + choline; Equus caballus [Brown 1981]
- butyryl choline + H2O -> butyrate + choline (preferred substrate); Rattus norvegicus [Dave 2000]
- butyrylcholine + H2O -> butanoate + choline; Equus caballus, Oryctolagus cuniculus, Homo sapiens [Main 1972, Alsen 1975, Rush 1980, Brown 1981]
- butyrylcholine + H2O -> butanoate + choline (best substrate); Pseudomonas aeruginosa [Nagasawa 1976, Brown 1981]
- butyrylcholine + H2O -> butanoate + choline (butyrylcholine chloride); Gallus gallus [Saeed 1980]
- butyrylcholine + H2O -> butanoate + choline (butyrylcholine iodide); Equus caballus [Kovacs 1982]
- butyrylcholine + H2O -> choline + butyrate; Homo sapiens [Darvesh 2006]
- butyrylcholine iodide + H2O -> ?; Equus caballus [Debord 2009]
- butyrylthiocholine + H2O -> ?; Homo sapiens, Equus caballus [Dillon 2010, Menichini 2009, Elsinghorst 2009, Shenouda 2009]
- butyrylthiocholine + H2O -> ? (detection by 5,5-dithiobis(2-nitrobenzoic acid)); Equus caballus [Ahmad 2008]
- butyrylthiocholine + H2O -> butanoate + thiocholine; Rattus norvegicus, Vigna radiata var. radiata, Equus caballus, Solanum melongena, Oryctolagus cuniculus, Trichinella spiralis, Sus scrofa, Ovis aries, Homo sapiens [Wheeler 1972, Riov 1973, Main 1974, Fluck 1975, Rush 1980, DeVos 1992, Chemnitius 1992, Cokugras 1993, Kucukkilinc 2005, Lin 2005]
- butyrylthiocholine + H2O -> butanoate + thiocholine (butyrylthiocholine iodide); Gallus gallus, Equus caballus, Columba livia, Alectoris rufa [Saeed 1980, Kovacs 1982, Khattab 1993]
- butyrylthiocholine + H2O -> butanoate + thiocholine (good substrate); Pseudomonas aeruginosa [Nagasawa 1976]
- butyrylthiocholine + H2O -> butyrate + thiocholine; Mus musculus, Homo sapiens, Chironomus riparius, Equus caballus [Dingova 2014, Perez 2013, Masson 2012, Trovaslet 2013, Stojan 2013, Correa-Basurto 2014, Torres 2012]
- butyrylthiocholine + H2O -> butyrate + thiocholine (detection by 5,5-dithiobis(2-nitrobenzoic acid)); Homo sapiens [Mikami 2008]
- butyrylthiocholine + H2O -> butyrate + thiocholine (detection using 5,5'-dithiobis(2-nitrobenzoic acid)); Equus caballus, Homo sapiens, Mus musculus [Chiou 2008, Yuecel 2008, Bromberg 2008, Sperling 2008, Anglister 2008, Stojanov 2009, Darvesh 2008, Carolan 2008, Orhan 2008c]
- butyrylthiocholine + H2O -> thiocholine + butyrate; Homo sapiens, Macaca mulatta, Equus caballus, Mus musculus, Equus sp., Mytilus edulis, Oreochromis niloticus, Lumbricus terrestris, Lumbricus castaneus, Aporrectodea nocturna, Aporrectodea caliginosa, Aporrectodea rosea, Eisenia andrei, Anguilla anguilla, Rattus norvegicus, Sus scrofa, Oryza sativa, Gambusia yucatana, Bos taurus, Sparus aurata, Todarodes pacificus, Berryteuthis magister [Weingand-Ziade 2001, Cohen 2004, Wierdl 2000, Bar-On 2002, Kovarik 2004, Masson 2001, Masson 2002, Platteborze 2000, Darvesh 2001, Koetzner 2002, Masson 2003, Saxena 2003, Masson 2004a, Primozic 2003, Nicolet 2003, Altamirano 2000, Cengiz 2002, Brown 2003, Sun 2002, Giacobini 2003, Rodriguez-Fuentes 2004, Mehrani 2004, Darvesh 2006, Piazzi 2007, Rault 2007]

References:
[Reiner 1995] Reiner, E.; Simeon-Rudolf, V.; Skrinjaric-Spoljar, M. Catalytic properties and distribution profiles of paraoxonase and cholinesterase phenotypes in human sera (1995), Toxicol. Lett., 82/83, 447-452.
[Main 1972] Main, A.R.; Tarkan, E.; Aull, J.L.; Soucie, W.G. Purification of horse serum cholinesterase by preparative polyacrylamide gel electrophoresis (1972), J. Biol. Chem., 247, 566-571.
[Wheeler 1972] Wheeler, G.E.; Coleman, R.; Finean, J.B. Cholinesterase activities in subcellular fractions of rat liver. Association of acetylcholinesterase with the surface membrane and other properties of the enzyme (1972), Biochim. Biophys. Acta, 255, 917-930.
[Riov 1973] Riov, J.; Jaffe, M.J. Cholinesterases from plant tissues (1973), Plant Physiol., 51, 520-528.
[Main 1974] Main, A.R.; Soucie, W.G.; Buxton, I.L.; Arinc, E. The purification of cholinesterase from horse serum (1974), Biochem. J., 143, 733-744.
[Fluck 1975] Fluck, R.A.; Jaffe, M.J. Cholinesterase from plant tissues. VI. Preliminary characterization of the enzyme from Solanum melongena L. and Zea mays L. (1975), Biochim. Biophys. Acta, 410, 130-134.
[Alsen 1975] Alsen, C.; Bertram, U.; Gersteuer, T.; Ohnesorge, F.K. Studies on acetylcholinesterase and cholinesterase covalently bound to polymaleinic anhydride (1975), Biochim. Biophys. Acta, 377, 297-302.
[Nagasawa 1976] Nagasawa, T.; Sugisaki, H.; Tani, Y.; Ogata, K. Purification and characterization of butyrylcholine-hydrolyzing enzyme from Pseudomonas polycolor (1976), Biochim. Biophys. Acta, 429, 817-827.
[Lockridge 1978] Lockridge, O.; La Du, B.N. Comparison of atypical and usual human serum cholinesterase (1978), J. Biol. Chem., 253, 361-366.
[Saeed 1980] Saeed, A.; De Boeck, St.; Debruyne, I.; Wouters, J.; Stockx, J. Hen's egg yolk cholinesterase (1980), Biochim. Biophys. Acta, 614, 389-399.
[Rush 1980] Rush, R.S.; Main, A.R.; Miller, S.K.; Kilpatrick, B.F. Resolution and purification of two monomeric butyrylcholinesterases from rabbit liver (1980), J. Biol. Chem., 255, 7155-7160.
[Brown 1981] Brown, S.S.; Kalow, W.; Pilz, W.; Whittaker, M.; Woronick, C.L. The plasma cholinesterase: a new perspective (1981), Adv. Clin. Chem., 22, 1-123.
[Kovacs 1982] Kovacs, K.; Szajani, B.; Boross, L. Preparation and properties of a novel immobilized cholinesterase (1982), J. Appl. Biochem., 4, 11-18.
[DeVos 1992] DeVos, T.; Dick, T.A. Characterization of cholinesterases from the parasitic nematode Trichinella spiralis (1992), Comp. Biochem. Physiol. C, 103, 129-134.
[Chemnitius 1992] Chemnitius, J.M.; Chemnitius, G.C.; Haselmeyer, K.H.; Kreuzer, H.; Zech, R. Cholinesterases of heart muscle (1992), Biochem. Pharmacol., 43, 823-829.
[Khattab 1993] Khattab, A.D.; Walker, C.H.; Mackness M.I.; Saphir, P.W. Purification and immunological characterization of pigeon serum butyrylcholinesterase (1993), Biochem. Pharmacol., 45, 991-998.
[Medina 1993] Medina, J.L.; Reinicke, K.; Simpfendrfer, R.; Roa, A.; Oliveros, H.; Bardisa, L.; Rudolph, I. Characterization and distributation of cholinesterase activity in mouse uterine horns: changes in estrous cycle (1993), Comp. Biochem. Physiol. C, 106, 473-478.
[Cokugras 1993] Cokugras, A.N.; Tezcan, F. Sheep brain pseudocholinesterase: inhibition kinetics of the partially purified enzyme by some substrate analogues (1993), Chem. Biol. Interact., 87, 259-264.
[McClellan 1998] McClellan, J.S.; Coblentz, W.B.; Sapp, M.; Rulewicz, G.; Gains, D.I.; Hawkins, A.; Ozment, C.; Bearden, A.; Merritt, S.; Cunningham, J.; Palmer, E.; Contractor, A.; Pezzementi, L. cDNA cloning, in vitro expression, and biochemical characterization of cholinesterase 1 and cholinesterase 2 from amphioxus. Comparison with cholinesterase 1 and cholinesterase 2 produced in vivo (1998), Eur. J. Biochem., 258, 419-429.
[Golicnik 2002] Golicnik, M.; Sinko, G.; Simeon-Rudolf, V.; Grubic, Z.; Stojan, J. Kinetic Model of ethopropazine Interaction with horse serum butyrylcholinesterase and its docking into the active site (2002), Arch. Biochem. Biophys., 398, 23-31.
[Weingand-Ziade 2001] Weingand-Ziade, A.; Ribes, F.; Renault, F.; Masson, P. Pressure- and heat-induced inactivation of butyrylcholinesterase: evidence for multiple intermediates and the remnant inactivation process (2001), Biochem. J., 356, 487-493.
[Cohen 2004] Cohen, O.; Kronman, C.; Velan, B.; Shafferman, A. Amino acid domains control the circulatory residence time of primate acetylcholinesterases in rhesus macaques (Macaca mulatta) (2004), Biochem. J., 378, 117-128.
[Wierdl 2000] Wierdl, M.; Morton, C.L.; Danks, M.K.; Potter, P.M. Isolation and characterization of a cDNA encoding a horse liver butyrylcholinesterase: evidence for CPT-11 drug activation (2000), Biochem. Pharmacol., 59, 773-781.
[Boeck 2002] Boeck, A.T.; Schopfer, L.M.; Lockridge, O. DNA sequence of butyrylcholinesterase from the rat: expression of the protein and characterization of the properties of rat butyrylcholinesterase (2002), Biochem. Pharmacol., 63, 2101-2110.
[Bar-On 2002] Bar-On, P.; Millard, C.B.; Harel, M.; Dvir, H.; Enz, A.; Sussman, J.L.; Silman, I. Kinetic and structural studies on the interaction of cholinesterases with the anti-Alzheimer drug Rivastigmine (2002), Biochemistry, 41, 3555-3564.
[Kovarik 2004] Kovarik, Z.; Radic, Z.; Berman, H.A.; Simeon-Rudolf, V.; Reiner, E.; Taylor, P. Mutant cholinesterases possessing enhanced capacity for reactivation of their phosphonylated conjugates (2004), Biochemistry, 43, 3222-3229.
[Masson 2001] Masson, P.; Xie, W.; Froment, M.T.; Lockridge, O. Effects of mutations of active site residues and amino acids interacting with the W loop on substrate activation of butyrylcholinesterase (2001), Biochim. Biophys. Acta, 1544, 166-176.
[Masson 2002] Masson, P.; Froment, M.T.; Fort, S.; Ribes, F.; Bec, N.; Balny, C.; Schopfer, L.M. Butyrylcholinesterase-catalyzed hydrolysis of N-methylindoxyl acetate: analysis of volume changes upon reaction and hysteretic behavior (2002), Biochim. Biophys. Acta, 1597, 229-243.
[Platteborze 2000] Platteborze, P.L.; Broomfield, C.A. Expression of biologically active human butyrylcholinesterase in the cabbage looper (Trichoplusia ni) (2000), Biotechnol. Appl. Biochem., 31, 225-229.
[Darvesh 2001] Darvesh, S.; Kumar, R.; Roberts, S.; Walsh, R.; Martin, E. Butyrylcholinesterase-mediated enhancement of the enzymatic activity of trypsin (2001), Cell. Mol. Neurobiol., 21, 285-296.
[Koetzner 2002] Koetzner, L.; Woods, J.H. Characterization of equine butyrylcholinesterase disposition in the mouse (2002), Drug Metab. Dispos., 30, 724-730.
[Masson 2003] Masson, P.; Nachon, F.; Bartels, C.F.; Froment, M.T.; Ribes, F.; Matthews, C.; Lockridge, O. High activity of human butyrylcholinesterase at low pH in the presence of excess butyrylthiocholine (2003), Eur. J. Biochem., 270, 315-324.
[Saxena 2003] Saxena, A.; Fedorko, J.M.; Vinayaka, C.R.; Medhekar, R.; Radic, Z.; Taylor, P.; Lockridge, O.; Doctor, B.P. Aromatic amino-acid residues at the active and peripheral anionic sites control the binding of E2020 (Aricept) to cholinesterases (2003), Eur. J. Biochem., 270, 4447-4458.
[Masson 2004a] Masson, P.; Goldstein, B.N.; Debouzy, J.C.; Froment, M.T.; Lockridge, O.; Schopfer, L.M. Damped oscillatory hysteretic behaviour of butyrylcholinesterase with benzoylcholine as substrate (2004), Eur. J. Biochem., 271, 220-234.
[Primozic 2003] Primozic, I.; Hrenar, T.; Tomic, S.; Meic, Z. Stereoselective hydrolysis of quaternary quinuclidinium benzoates catalyzed by butyrylcholinesterase (2003), Eur. J. Org. Chem., 2003, 295-301.
[Nicolet 2003] Nicolet, Y.; Lockridge, O.; Masson, P.; Fontecilla-Camps, J.C.; Nachon, F. Crystal structure of human butyrylcholinesterase and of its complexes with substrate and products (2003), J. Biol. Chem., 278, 41141-41147.
[Rozengart 2002] Rozengart, E.V.; Basova, N.E.; Suvorov, A.A.; Khovanskikh, A.E. Indophenol chromogenic substrates of cholinesterases of different origin (2002), J. Evol. Biochem. Physiol., 38, 16-23.
[Zhukovskii 2003] Zhukovskii, Y.G. On establishment of individuality of the cholinesterase enzyme in the studied preparation (2003), J. Evol. Biochem. Physiol., 39, 281-290.
[Altamirano 2000] Altamirano, C.V.; Bartels, C.F.; Lockridge, O. The butyrylcholinesterase K-variant shows similar cellular protein turnover and quaternary interaction to the wild-type enzyme (2000), J. Neurochem., 74, 869-877.
[Cengiz 2002] Cengiz, D.; Cokugras, A.N.; Tezcan, E.F. A new perspective on thermal inactivation kinetics of human serum butyrylcholinesterase (2002), J. Protein Chem., 21, 145-149.
[Brown 2003] Brown, M.; Davies, I.M.; Moffat, C.F.; Redshaw, J.; Craft, J.A. Characterization of choline esterases and their tissue and subcellular distribution in mussel (Mytilus edulis) (2003), Mar. Environ. Res., 57, 155-169.
[Sun 2002] Sun, H.; Pang, Y.P.; Lockridge, O.; Brimijoin, S. Re-engineering butyrylcholinesterase as a cocaine hydrolase (2002), Mol. Pharmacol., 62, 220-224.
[Giacobini 2003] Giacobini, E. Cholinesterases: New roles in brain function and in Alzheimer's disease (2003), Neurochem. Res., 28, 515-522.
[Yildiz 2004] Yildiz, O.; Bodur, E.; Cokugras, A.N.; Ozer, N. Partial purification and characterization of soluble isoform of butyrylcholinesterase from rat intestine (2004), Protein J., 23, 143-151.
[Dave 2000] Dave, K.R.; Syal, A.R.; Katyare, S.S. Tissue cholinesterases. A comparative study of their kinetic properties (2000), Z. Naturforsch. C, 55, 100-108.
[Kucukkilinc 2005] Kucukkilinc, T.; Ozer, I. Inhibition of human plasma cholinesterase by malachite green and related triarylmethane dyes: mechanistic implications (2005), Arch. Biochem. Biophys., 440, 118-122.
[Lin 2005] Lin, G.; Lee, Y.R.; Liu, Y.C.; Wu, Y.G. Ortho effects for inhibition mechanisms of butyrylcholinesterase by o-substituted phenyl N-butyl carbamates and comparison with acetylcholinesterase, cholesterol esterase, and lipase (2005), Chem. Res. Toxicol., 18, 1124-1131.
[Masson 2004b] Masson, P.; Bec, N.; Froment, M.T.; Nachon, F.; Balny, C.; Lockridge, O.; Schopfer, L.M. Rate-determining step of butyrylcholinesterase-catalyzed hydrolysis of benzoylcholine and benzoylthiocholine. Volumetric study of wild-type and D70G mutant behavior (2004), Eur. J. Biochem., 271, 1980-1990.
[Hrabovska 2006] Hrabovska, A.; Debouzy, J.C.; Froment, M.T.; Devinsky, F.; Paulikova, I.; Masson, P. Rat butyrylcholinesterase-catalysed hydrolysis of N-alkyl homologues of benzoylcholine (2006), FEBS J., 273, 1185-1197.
[Domenech 1991] Domenech, C.E.; Garrido, M.N.; Lisa, T.A. Pseudomonas aeruginosa cholinesterase and phosphorylcholine phosphatase: two enzymes contributing to corneal infection (1991), FEMS Microbiol. Lett., 66, 131-135.
[Tormos 2005] Tormos, J.R.; Wiley, K.L.; Seravalli, J.; Nachon, F.; Masson, P.; Nicolet, Y.; Quinn, D.M. The reactant state for substrate-activated turnover of acetylthiocholine by butyrylcholinesterase is a tetrahedral intermediate (2005), J. Am. Chem. Soc., 127, 14538-14539.
[Kovalev 2004] Kovalev, N.N.; Rozengart, E.V.; Chepkasova, A.I. Comparative study of substrate-inhibitor specificity of brain cholinesterase activity of pacific salmon fish of the Salmonidae family (2004), J. Evol. Biochem. Physiol., 40, 258-263.
[Garber 1980] Garber, N.; Nachshon, I. Localization of cholinesterase in Pseudomonas aeruginosa strain K (1980), J. Gen. Microbiol., 117, 279-283.
[Gao 2005] Gao, D.; Zhan, C.G. Modeling effects of oxyanion hole on the ester hydrolysis catalyzed by human cholinesterases (2005), J. Phys. Chem. B, 109, 23070-23076.
[Rodriguez-Fuentes 2004] Rodriguez-Fuentes, G.; Gold-Bouchot, G. Characterization of cholinesterase activity from different tissues of Nile tilapia (Oreochromis niloticus) (2004), Mar. Environ. Res., 58, 505-509.
[Mehrani 2004] Mehrani, H. Simplified procedures for purification and stabilization of human plasma butyrylcholinesterase (2004), Proc. Biochem., 39, 877-882.
[Darvesh 2006] Darvesh, S.; McDonald, R.S.; Darvesh, K.V.; Mataija, D.; Mothana, S.; Cook, H.; Carneiro, K.M.; Richard, N.; Walsh, R.; Martin, E. On the active site for hydrolysis of aryl amides and choline esters by human cholinesterases (2006), Bioorg. Med. Chem., 14, 4586-4599.
[Masson 2007] Masson, P.; Froment, M.; Gillon, E.; Nachon, F.; Darvesh, S.; Schopfer, L.M. Kinetic analysis of butyrylcholinesterase-catalyzed hydrolysis of acetanilides (2007), Biochim. Biophys. Acta, 1774, 1139-1147.
[Piazzi 2007] Piazzi, L.; Belluti, F.; Bisi, A.; Gobbi, S.; Rizzo, S.; Bartolini, M.; Andrisano, V.; Recanatini, M.; Rampa, A. Cholinesterase inhibitors: SAR and enzyme inhibitory activity of 3-[omega-(benzylmethylamino)alkoxy]xanthen-9-ones (2007), Bioorg. Med. Chem., 15, 575-585.
[Gagnaire 2008] Gagnaire, B.; Geffard, O.; Xuereb, B.; Margoum, C.; Garric, J. Cholinesterase activities as potential biomarkers: Characterization in two freshwater snails, Potamopyrgus antipodarum (Mollusca, Hydrobiidae, Smith 1889) and Valvata piscinalis (Mollusca, Valvatidae, Mueller 1774) (2008), Chemosphere, 71, 553-560.
[Rault 2007] Rault, M.; Mazzia, C.; Capowiez, Y. Tissue distribution and characterization of cholinesterase activity in six earthworm species (2007), Comp. Biochem. Physiol. B, 147B, 340-346.
[Caselli 2006a] Caselli, F.; Gastaldi, L.; Gambi, N.; Fabbri, E. In vitro characterization of cholinesterases in the earthworm Eisenia andrei (2006), Comp. Biochem. Physiol. C, 143, 416-421.
[Caselli 2006b] Caselli, F.; Gastaldi, L.; Gambi, N.; Fabbri, E. In vitro characterization of cholinesterases in the earthworm Eisenia andrei (2006), Comp. Biochem. Physiol. C, 143C, 416-421.
[Aamodt 2007] Aamodt, S.; Konestabo, H.S.; Sverdrup, L.E.; Gudbrandsen, M.; Reinecke, S.A.; Reinecke, A.J.; Stenersen, J. Recovery of cholinesterase activity in the earthworm Eisenia fetida Savigny following exposure to chlorpyrifos (2007), Environ. Toxicol. Chem., 26, 1963-1967.
[Chiou 2007] Chiou, S.Y.; Wu, Y.G.; Lin, Y.F.; Lin, L.Y.; Lin, G. Substrate activation of butyrylcholinesterase and substrate inhibition of acetylcholinesterase by 3,3-dimethylbutyl-N-n-butylcarbamate and 2-trimethylsilyl-ethyl-N-n-butylcarbamate (2007), J. Biochem. Mol. Toxicol., 21, 24-31.
[Kristoff 2006] Kristoff, G.; Guerrero, N.V.; de DAngelo, A.M.; Cochon, A.C. Inhibition of cholinesterase activity by azinphos-methyl in two freshwater invertebrates: Biomphalaria glabrata and Lumbriculus variegatus (2006), Toxicology, 222, 185-194.
[Chiou 2008] Chiou, S.Y.; Wu, Y.G.; Lin, G. Activation mechanisms of butyrylcholinesterase by 2,4,6-trinitrotoluene, 3,3-dimethylbutyl-N-n-butylcarbamate, and 2-trimethylsilyl-ethyl-N-n-butylcarbamate (2008), Appl. Biochem. Biotechnol., 150, 337-344.
[Yuecel 2008] Yuecel, Y.Y.; Tacal, O.; Ozer, I. Comparative effects of cationic triarylmethane, phenoxazine and phenothiazine dyes on horse serum butyrylcholinesterase (2008), Arch. Biochem. Biophys., 478, 201-205.
[Grigoryan 2008a] Grigoryan, H.; Halebyan, G.; Lefebvre, B.; Brasme, B.; Masson, P. Mechanism of hydrolysis of dicholine esters with long polymethylene chain by human butyrylcholinesterase (2008), Biochim. Biophys. Acta, 1784, 1818-1824.
[Bromberg 2008] Bromberg, A.; Marx, S.; Frishman, G. Kinetic study of the thermal inactivation of cholinesterase enzymes immobilized in solid matrices (2008), Biochim. Biophys. Acta, 1784, 961-966.
[Sperling 2008] Sperling, L.E.; Steinert, G.; Boutter, J.; Landgraf, D.; Hescheler, J.; Pollet, D.; Layer, P.G. Characterisation of cholinesterase expression during murine embryonic stem cell differentiation (2008), Chem. Biol. Interact., 175, 156-160.
[Anglister 2008] Anglister, L.; Etlin, A.; Finkel, E.; Durrant, A.R.; Lev-Tov, A. Cholinesterases in development and disease (2008), Chem. Biol. Interact., 175, 92-100.
[Grigoryan 2008b] Grigoryan, H.A.; Hambardzumyan, A.A.; Mkrtchyan, M.V.; Topuzyan, V.O.; Halebyan, G.P.; Asatryan, R.S. alpha,beta -Dehydrophenylalanine choline esters, a new class of reversible inhibitors of human acetylcholinesterase and butyrylcholinesterase (2008), Chem. -Biol. Interact., 171, 108-116.
[Stojanov 2009] Stojanov, M.D.; Jovicic, D.M.; Djuric, S.P.; Konjevic, M.M.; Todorovic, Z.M.; Prostran, M.S. Butyrylcholinesterase activity and mortality risk in hemodialysis patients: comparison to hsCRP and albumin (2009), Clin. Biochem., 42, 22-26.
[Rodriguez-Fuentes 2008] Rodriguez-Fuentes, G.; Armstrong, J.; Schlenk, D. Characterization of muscle cholinesterases from two demersal flatfish collected near a municipal wastewater outfall in Southern California (2008), Ecotoxicol. Environ. Saf., 69, 466-471.
[Ahmad 2008] Ahmad, I.; Fatima, I. Butyrylcholinesterase, lipoxygenase inhibiting and antifungal alkaloids from Isatis tinctoria (2008), J. Enzyme Inhib. Med. Chem., 23, 313-316.
[Ahmed 2008] Ahmed, M.; Batista, J.; Rocha, T.; Mazzanti, C.M.; Hassan, W.; Morsch, V.M.; Loro, V.L.; Thome, G.; Schetinger, M.R. Comparative study of the inhibitory effect of antidepressants on cholinesterase activity in Bungarus sindanus (krait) venom, human serum and rat striatum (2008), J. Enzyme Inhib. Med. Chem., 23, 912-917.
[Darvesh 2008] Darvesh, S.; Darvesh, K.V.; McDonald, R.S.; Mataija, D.; Walsh, R.; Mothana, S.; Lockridge, O.; Martin, E. Carbamates with differential mechanism of inhibition toward acetylcholinesterase and butyrylcholinesterase (2008), J. Med. Chem., 51, 4200-4212.
[Carolan 2008] Carolan, C.G.; Dillon, G.P.; Gaynor, J.M.; Reidy, S.; Ryder, S.A.; Khan, D.; Marquez, J.F.; Gilmer, J.F. Isosorbide-2-carbamate esters: potent and selective butyrylcholinesterase inhibitors (2008), J. Med. Chem., 51, 6400-6409.
[Mikami 2008] Mikami, L.R.; Wieseler, S.; Souza, R.L.; Schopfer, L.M.; Nachon, F.; Lockridge, O.; Chautard-Freire-Maia, E.A. Five new naturally occurring mutations of the BCHE gene and frequencies of 12 butyrylcholinesterase alleles in a Brazilian population (2008), Pharmacogenet. Genomics, 18, 213-218.
[Orhan 2008c] Orhan, I.; Kartal, M.; Kan, Y.; Sener, B. Activity of essential oils and individual components against acetyl- and butyrylcholinesterase (2008), Z. Naturforsch. C, 63, 547-553.
[Debord 2009] Debord, J.; Harel, M.; Verneuil, B.; Bollinger, J.; Dantoine, T. Microcalorimetric study of the inhibition of butyrylcholinesterase by paraoxon (2009), Anal. Biochem., 389, 97-101.
[Kristoff 2010] Kristoff, G.; Guerrero, N.; Cochon, A. Inhibition of cholinesterases and carboxylesterases of two invertebrate species, Biomphalaria glabrata and Lumbriculus variegatus, by the carbamate pesticide carbaryl (2010), Aquat. Toxicol., 96, 115-123.
[Dillon 2010] Dillon, G.P.; Gaynor, J.M.; Khan, D.; Carolan, C.G.; Ryder, S.A.; Marquez, J.F.; Reidy, S.; Gilmer, J.F. Isosorbide-based cholinesterase inhibitors; replacement of 5-ester groups leading to increased stability (2010), Bioorg. Med. Chem., 18, 1045-1053.
[Menichini 2009] Menichini, F.; Tundis, R.; Loizzo, M.; Bonesi, M.; Marrelli, M.; Statti, G.; Menichini, F.; Conforti, F. Acetylcholinesterase and butyrylcholinesterase inhibition of ethanolic extract and monoterpenes from Pimpinella anisoides V Brig. (Apiaceae) (2009), Fitoterapia, 80, 297-300.
[Elsinghorst 2009] Elsinghorst, P.W.; Haertig, W.; Goldhammer, S.; Grosche, J.; Guetschow, M. A gorge-spanning, high-affinity cholinesterase inhibitor to explore beta-amyloid plaques (2009), Org. Biomol. Chem., 7, 3940-3946.
[Shenouda 2009] Shenouda, J.; Green, P.; Sultatos, L. An evaluation of the inhibition of human butyrylcholinesterase and acetylcholinesterase by the organophosphate chlorpyrifos oxon (2009), Toxicol. Appl. Pharmacol., 241, 135-142.
[Chuiko 2011] Chuiko, G.; Lapkina, L.; Podgornaya, V. Substrate-inhibitory analysis of the cholinesterase in the freshwater oligochaete Lumbriculus variegatus (O.F. Mueller, 1773; Lumbriculidae, Oligochaeta) (2011), Biochem. Syst. Ecol., 39, 169-174.
[Frasco 2010] Frasco, M.F.; Erzen, I.; Stojan, J.; Guilhermino, L. Localization and properties of cholinesterases in the common prawn (Palaemon serratus): A kinetic-histochemical study (2010), Biol. Bull., 218, 1-5.
[Takahashi 2010] Takahashi, J.; Hijikuro, I.; Kihara, T.; Murugesh, M.; Fuse, S.; Tsumura, Y.; Akaike, A.; Niidome, T.; Takahashi, T.; Sugimoto, H. Design, synthesis and evaluation of carbamate-modified (-)-N1-phenethylnorphysostigmine derivatives as selective butyrylcholinesterase inhibitors (2010), Bioorg. Med. Chem. Lett., 20, 1721-1723.
[Huang 2010] Huang, L.; Luo, Z.; He, F.; Lu, J.; Li, X. Synthesis and biological evaluation of a new series of berberine derivatives as dual inhibitors of acetylcholinesterase and butyrylcholinesterase (2010), Bioorg. Med. Chem., 18, 4475-4484.
[Chen 2011] Chen, X.; Tikhonova, I.G.; Decker, M. Probing the mid-gorge of cholinesterases with spacer-modified bivalent quinazolinimines leads to highly potent and selective butyrylcholinesterase inhibitors (2011), Bioorg. Med. Chem., 19, 1222-1235.
[Yang 2010] Yang, W.; Xue, L.; Fang, L.; Chen, X.; Zhan, C. Characterization of a high-activity mutant of human butyrylcholinesterase against (-)-cocaine (2010), Chem. Biol. Interact., 187, 148-152.
[Wong 2010] Wong, K.K.; Ngo, J.C.; Liu, S.; Lin, H.Q.; Hu, C.; Shaw, P.C.; Wan, D.C. Interaction study of two diterpenes, cryptotanshinone and dihydrotanshinone, to human acetylcholinesterase and butyrylcholinesterase by molecular docking and kinetic analysis (2010), Chem. Biol. Interact., 187, 335-339.
[Xue 2011] Xue, L.; Ko, M.; Tong, M.; Yang, W.; Hou, S.; Fang, L.; Liu, J.; Zheng, F.; Woods, J.; Tai, H.; Zhan, C. Design, preparation, and characterization of high-activity mutants of human butyrylcholinesterase specific for detoxification of cocaine (2011), Mol. Pharmacol., 79, 290-297.
[Dingova 2014] Dingova, D.; Leroy, J.; Check, A.; Garaj, V.; Krejci, E.; Hrabovska, A. Optimal detection of cholinesterase activity in biological samples: Modifications to the standard Ellmans assay (2014), Anal. Biochem., 462, 67-75.
[Perez 2013] Perez, J.; Monteiro, M.S.; Quintaneiro, C.; Soares, A.M.; Loureiro, S. Characterization of cholinesterases in Chironomus riparius and the effects of three herbicides on chlorpyrifos toxicity (2013), Aquat. Toxicol., 144-145, 296-302.
[Masson 2012] Masson, P. Time-dependent kinetic complexities in cholinesterase-catalyzed reactions (2012), Biochemistry, 77, 1147-1161.
[Trovaslet 2013] Trovaslet, M.; Trapp, M.; Weik, M.; Nachon, F.; Masson, P.; Tehei, M.; Peters, J. Relation between dynamics, activity and thermal stability within the cholinesterase family (2013), Chem. Biol. Interact., 203, 14-18.
[Stojan 2013] Stojan, J. The significance of low substrate concentration measurements for mechanistic interpretation in cholinesterases (2013), Chem. Biol. Interact., 203, 44-50.
[Correa-Basurto 2014] Correa-Basurto, J.; Bello, M.; Rosales-Hernandez, M.C.; Hernandez-Rodriguez, M.; Nicolas-Vazquez, I.; Rojo-Dominguez, A.; Trujillo-Ferrara, J.G.; Miranda, R.; Flores-Sandoval, C.A. QSAR, docking, dynamic simulation and quantum mechanics studies to explore the recognition properties of cholinesterase binding sites (2014), Chem. Biol. Interact., 209, 1-13.
[Wamser 2013] Wamser, M.N.; Leite, E.F.; Ferreira, V.V.; Delwing-de Lima, D.; da Cruz, J.G.; Wyse, A.T.; Delwing-Dal Magro, D. Effect of hypoxanthine, antioxidants and allopurinol on cholinesterase activities in rats (2013), J. Neural Transm., 120, 1359-1367.
[Torres 2012] Torres, J.M.; Lira, A.F.; Silva, D.R.; Guzzo, L.M.; SantAnna, C.M.; Kuemmerle, A.E.; Rumjanek, V.M. Structural insights into cholinesterases inhibition by harmane beta-carbolinium derivatives: A kinetics-molecular modeling approach (2012), Phytochemistry, 81, 24-30.
[Saxena 2018] Saxena, A.; Belinskaya, T.; Schopfer, L.M.; Lockridge, O. Characterization of butyrylcholinesterase from porcine milk (2018), Arch. Biochem. Biophys., 652, 38-49 .
[Fogle 2016] Fogle, E.J.; Marlier, J.F.; Stillman, A.; Gao, X.; Rao, Y.; Robins, L.I. An investigation into the butyrylcholinesterase-catalyzed hydrolysis of formylthiocholine using heavy atom kinetic isotope effects (2016), Bioorg. Chem., 65, 57-60 .
[Dafferner 2017] Dafferner, A.J.; Lushchekina, S.; Masson, P.; Xiao, G.; Schopfer, L.M.; Lockridge, O. Characterization of butyrylcholinesterase in bovine serum (2017), Chem. Biol. Interact., 266, 17-27 .
[Kim 2018] Kim, K.; Yao, J.; Jin, Z.; Zheng, F.; Zhan, C.G. Kinetic characterization of cholinesterases and a therapeutically valuable cocaine hydrolase for their catalytic activities against heroin and its metabolite 6-monoacetylmorphine (2018), Chem. Biol. Interact., 293, 107-114 .
[Yang 2017] Yang, S.H.; Sun, Q.; Xiong, H.; Liu, S.Y.; Moosavi, B.; Yang, W.C.; Yang, G.F. Discovery of a butyrylcholinesterase-specific probe via a structure-based design strategy (2017), Chem. Commun. (Camb.), 53, 3952-3955 .
[Albendin 2017] Albendin, G.; Arellano, J.M.; Manuel-Vez, M.P.; Sarasquete, C.; Arufe, M.I. Characterization and in vitro sensitivity of cholinesterases of gilthead seabream (Sparus aurata) to organophosphate pesticides (2017), Fish Physiol. Biochem., 43, 455-464 .